Curated chemical-gene interactions, Comparative Toxicogenomics Database
Organism: Homo sapiens

Interactions in context:
- CYP2A6 protein results in increased metabolism of the compound (PMID 11504148)

Compound: tertiary-amyl methyl ether (MeSH C096680)
